Data on one enzyme class from the literature (BRENDA) (part 2 of 2)
Reaction: 7,8-dihydroneopterin 3'-triphosphate = 6-pyruvoyl-5,6,7,8-tetrahydropterin + Triphosphate
Natural substrates and products in Escherichia coli: 6-(L-erythro-1,2-dihydroxypropyl 3-triphosphate)-7,8-dihydropterin -> 6-(1,2-dioxopropyl)-5,6,7,8-tetrahydropterin + triphosphate (the enzyme catalyzes the second step in the tetrahydrobiopterin biosynthetic pathway) [Woo 2002a]; 6-(L-erythro-1,2-dihydroxypropyl 3-triphosphate)-7,8-dihydropterin -> 6-(1,2-dioxopropyl)-5,6,7,8-tetrahydropterin + triphosphate [Woo 2002b]
Substrates and products in Escherichia coli: sepiapterin -> 7,8-dihydropterin (the enzyme cleaves the C6 side chain of sepiapterin, sepiapterin side chain releasing activity, SSCR activity) [Woo 2002a]; sepiapterin -> 7,8-dihydropterin [Woo 2002b]; 6-pyruvoyltetrahydropterin -> 6-carboxy-5,6,7,8-tetrahydropterin + ? [McCarty 2009]; 7,8-dihydroneopterin triphosphate -> 6-pyruvoyl-5,6,7,8-tetrahydropterin + triphosphate [McCarty 2009]; sepiapterin -> 6-carboxy-5,6,7,8-tetrahydropterin + ? [McCarty 2009]
Cofactors in Escherichia coli: no cofactor required [Woo 2002a]
Metals and ions in Escherichia coli: no metal ion required [Woo 2002a]; Zn2+ [McCarty 2009]
Activators (+) in Escherichia coli: EDTA (1-5 mM, 110-120% activation) [Woo 2002a]
Inhibitors (-) in Escherichia coli: Ca2+ (10 mM, 40-100% inhibition) [Woo 2002a]; Co2+ (10 mM, 40-100% inhibition) [Woo 2002a]; Cu2+ (10 mM, 40-100% inhibition) [Woo 2002a]; EDTA (above 10 mM) [Woo 2002a]; Mg2+ (10 mM, 40-100% inhibition) [Woo 2002a]; Mn2+ (10 mM, 40-100% inhibition) [Woo 2002a]; Ni2+ (10 mM, 40-100% inhibition) [Woo 2002a]; Zn2+ (10 mM, 40-100% inhibition) [Woo 2002a]
KM in Escherichia coli: 0.92 mM for sepiapterin (pH 7.5, 37ºC) [Woo 2002a]
Specific activity in Escherichia coli: 0.00113 µmol/min/mg (PTPS activity) [Woo 2002a]; 0.09936 µmol/min/mg (SSCR activity) [Woo 2002a]
pH optimum in Escherichia coli: 6.5-7 [Woo 2002a]
Temperature optimum in Escherichia coli: 60-80 °C (3.2fold increase in activity compared to that at 37°C) [Woo 2002a]
Thermal stability in Escherichia coli: 80 °C (24% retention of activity after 10 min) [Woo 2002a]
Storage in Escherichia coli: -70ºC, stable [Woo 2002a]
Crystal structure in Escherichia coli: ePTPS is crystallized using the hanging-drop vapour-diffusion method. Hexagonal- and rectangular shaped crystals are obtained. Diffraction data are collected from the hexagonal and rectangular crystals to 3.0 and 2.3 A resolution, respectively. The hexagonal plate-shaped crystals belonged to space group P321, with unit-cell parameters a = b = 112.59, c = 68.82 A , and contained two molecules in the asymmetric unit. The rectangular crystals belonged to space group I222, with unit-cell parameters a = 112.76, b = 117.66, c = 153.57 A, and contain six molecules in the asymmetric unit [Seo 2008]
Cloning in Escherichia coli: expression in Escherichia coli [Woo 2002a, Woo 2002b]; expressed in Escherichia coli as a His-tagged fusion protein [Seo 2008]; expressed in Escherichia coli BL21(DE3) [McCarty 2009]
Purification in Escherichia coli: extraction, chromatography on a column of Ni-NTA gel [Woo 2002a]; using Ni-NTA chromatography [Seo 2008]
Natural substrates and products in Salmo salar: 7,8-dihydroneopterin triphosphate -> 6-pyruvoyl-5,6,7,8-tetrahydropterin + triphosphate (assay at) [Guzman 1992, Hasler 1989]; 6-(L-erythro-1,2-dihydroxypropyl 3-triphosphate)-7,8-dihydropterin -> 6-(1,2-dioxopropyl)-5,6,7,8-tetrahydropterin + triphosphate (one of the enzymes involved in tetrahydrobiopterin biosynthesis) [Hasler 1989]
Substrates and products in Salmo salar: 7,8-dihydroneopterin triphosphate -> 6-pyruvoyl-5,6,7,8-tetrahydropterin + triphosphate [Guzman 1992, Hasler 1989]; 6-(L-erythro-1,2-dihydroxypropyl 3-triphosphate)-7,8-dihydropterin -> 6-(1,2-dioxopropyl)-5,6,7,8-tetrahydropterin + triphosphate [Hasler 1989]
Activators (+) in Salmo salar: dithioerythritol (increased catalytic activity with 10 mM) [Hasler 1989]
Inhibitors (-) in Salmo salar: N-(7-Dimethyl-amino-4-methyl coumarinyl) maleimide [Hasler 1989]
KM in Salmo salar: 0.0022 mM for 6-(L-erythro-1,2-dihydroxypropyl 3-triphosphate)-7,8-dihydropterin [Hasler 1989]; 0.0022 mM for 7,8-dihydroneopterin triphosphate (pH 7.4, 37ºC) [Hasler 1989]
Specific activity in Salmo salar: 4.6 µmol/min/mg [Hasler 1989]
Source tissue in Salmo salar: liver [Guzman 1992, Hasler 1989]; liver (high homology with rat protein but different amine terminus) [Hauer 1992]
Post-translational modification in Salmo salar: free of mannose and glucose residues [Hasler 1989]; no glycoprotein (no carbohydrates bound) [Hasler 1989]
Subunits in Salmo salar: tetramer [Guzman 1992]; tetramer (4 * 17208, electrospray ionization mass spectrometry) [Hauer 1992]; x * 16000, SDS-PAGE [Hasler 1989]; x * 17000, SDS-PAGE [Hasler 1989]
Molecular weight in Salmo salar: 68000 Da (gel filtration) [Guzman 1992, Hauer 1992, Hasler 1989]; 17208 Da (4 * 17208, electrospray ionization mass spectrometry) [Hauer 1992]; 16000 Da (x * 16000, SDS-PAGE) [Hasler 1989]; 17000 Da (x * 17000, SDS-PAGE) [Hasler 1989]
pH optimum in Salmo salar: 7.5 [Guzman 1992, Hasler 1989]; 7.5 (in Tris-HCl 100 mM) [Guzman 1992, Hasler 1989]
Thermal stability in Salmo salar: the human pituitary gland enzyme is heat instable in contrast to the enzyme from human, rat and salmon liver, and Drosophila heads [Guzman 1992]; 80 °C (5 min, 25% loss of activity) [Hasler 1989]
Purification in Salmo salar: ammonium sulfate precipitation, hydrophobic interaction chromatography, gel filtration, ion exchange, hydroxyapatite chromatography [Hasler 1989]
Substrates and products in Bombyx mori: 7,8-dihydroneopterin triphosphate -> 6-pyruvoyl-5,6,7,8-tetrahydropterin + triphosphate [Masada 1993]
Metals and ions in Bombyx mori: Ba2+ (stimulatory effect, 5 mM greatly accelerates activity) [Masada 1993]; Ca2+ (stimulatory effect and additive effect at Mg2+, 1 mM) [Masada 1993]; Mg2+ (stimulates, Km of 0.2 mM and 2 mM at pH 8.5 and 37ºC) [Masada 1993]; Mn2+ (stimulatory effect but additional competitive or inhibitory effect) [Masada 1993]; Cu2+ has no effect on activity [Masada 1993]; Ni2+ (no effect on enzyme activity) [Masada 1993]; Sr2+ (5 mM greatly accelerates activity) [Masada 1993]; Zn2+ (no effect on enzyme activity) [Masada 1993]
Inhibitors (-) in Bombyx mori: monoiodoacetate [Masada 1993]; NEM [Masada 1993]; PCMB [Masada 1993]
KM in Bombyx mori: 0.0128 mM for 7,8-dihydroneopterin triphosphate (pH 8.5, 37ºC, 1 mM Mg2+) [Masada 1993]; 0.0169 mM for 7,8-dihydroneopterin triphosphate (pH 8.5 37ºC, 5 mM Mg2+) [Masada 1993]
Source tissue in Bombyx mori: larva [Auerbach 1997]; fat body (larvae) [Masada 1993]; larva (fat bodies) [Masada 1993]
Subunits in Bombyx mori: tetramer (4 * 18500, SDS-PAGE) [Masada 1993]
Molecular weight in Bombyx mori: 18500 Da (4 * 18500, SDS-PAGE) [Masada 1993]; 72000 Da (native PAGE) [Masada 1993]; 85000-87000 Da (gel filtration) [Masada 1993]
pH optimum in Bombyx mori: 8.5 [Masada 1993]
Purification in Bombyx mori: ammonium sulfate precipitation, hydroxyapatite column, gel filtration [Masada 1993]
Application in Bombyx mori: medicine (the decrease of this enzyme is the most frequent cause of atypical phenylketonuria) [Masada 1993]
Natural substrates and products in Drosophila melanogaster: 7,8-dihydroneopterin triphosphate -> 6-pyruvoyl-5,6,7,8-tetrahydropterin + triphosphate (assay at) [Guzman 1992, Park 1990]; the sequence of reaction steps include redox transfer between atoms N5, C6 and C1' and unusual triphosphate elimination at the C2'-C3' bond in the side chain [Park 1990]
Substrates and products in Drosophila melanogaster: 7,8-dihydroneopterin triphosphate -> 6-pyruvoyl-5,6,7,8-tetrahydropterin + triphosphate [Guzman 1992, Park 1990]
KM in Drosophila melanogaster: 0.1 mM for 6-(L-erythro-1,2-dihydroxypropyl 3-triphosphate)-7,8-dihydropterin [Park 1990]; 0.1 mM for 7,8-dihydroneopterin triphosphate (pH 7.5, 37ºC) [Park 1990]
Specific activity in Drosophila melanogaster: 0.0632 µmol/min/mg [Park 1990]; 0.00034 µmol/min/mg (SSCR activity) [Woo 2002a]; 0.00891 µmol/min/mg (PTPS activity) [Woo 2002a]
Source tissue in Drosophila melanogaster: head [Guzman 1992, Park 1990]
Subunits in Drosophila melanogaster: x * 37500, SDS-PAGE [Park 1990]; dimer (2 * 37500, also evidence for higher multimeric forms, SDS-PAGE) [Park 1990]
Molecular weight in Drosophila melanogaster: 37500 Da (x * 37500, SDS-PAGE) [Park 1990]; 37500 Da (2 * 37500, also evidence for higher multimeric forms, SDS-PAGE) [Park 1990]; 83000 Da (gel filtration of active enzyme seems to have larger molecular mass forms) [Park 1990]
pH optimum in Drosophila melanogaster: 7.5 [Guzman 1992]; 7.5 (assay at) [Park 1990]
Temperature optimum in Drosophila melanogaster: 37 °C (assay at) [Guzman 1992, Park 1990]
Thermal stability in Drosophila melanogaster: the human pituitary gland enzyme is heat instable in contrast to the enzyme from human, rat and salmon liver, and Drosophila heads [Guzman 1992]
Storage in Drosophila melanogaster: -20°C, PIPES 50 mM, stable for 1 year [Park 1990]
Purification in Drosophila melanogaster: ammonium sulfate precipitation, Affigel Blue chromatography, DEAE-Bio-gel chromatography, Affigel Blue chromatography, SDS-PAGE [Park 1990]
Substrates and products in Mortierella alpina: 7,8-dihydroneopterin triphosphate -> 6-pyruvoyl-5,6,7,8-tetrahydropterin + triphosphate [Wang 2011]
Metals and ions in Mortierella alpina: Mg2+ (75% enhancement) [Wang 2011]
Inhibitors (-) in Mortierella alpina: Co2+ (complete inhibition) [Wang 2011]; Cu2+ (complete inhibition) [Wang 2011]; Fe2+ (slight inhibition) [Wang 2011]; Mn2+ (complete inhibition) [Wang 2011]; not inhibitory: dithiothreitol [Wang 2011]
KM in Mortierella alpina: 0.164 mM for 7,8-dihydroneopterin triphosphate (pH 7.5, 25°C) [Wang 2011]
Subunits in Mortierella alpina: * 21000, SDS-PAGE [Wang 2011]
Molecular weight in Mortierella alpina: 21000 Da (* 21000, SDS-PAGE) [Wang 2011]
pH optimum in Mortierella alpina: 7 [Wang 2011]
pH range in Mortierella alpina: 4-10 [Wang 2011]
Temperature optimum in Mortierella alpina: 37 °C [Wang 2011]
Temperature range in Mortierella alpina: 5 °C (70% of maximum activity) [Wang 2011]
Cloning in Mortierella alpina: expression in Escherichia coli [Wang 2011]
Purification in Mortierella alpina: recombinant protein [Wang 2011]
Reaction and mechanism in Bos taurus: 7,8-dihydroneopterin 3'-triphosphate = 6-pyruvoyl-5,6,7,8-tetrahydropterin + triphosphate (mechanism) [Le van 1988]
Substrates and products in Bos taurus: 1'-3H-dihydroneopterin triphosphate -> 6-pyruvoyl-5,6,7,8-tetrahydropterin + triphosphate (tritium released is not incorporated in the product) [Le van 1988]; 2'-3H-dihydroneopterin triphosphate -> 6-pyruvoyl-5,6,7,8-tetrahydropterin + triphosphate (tritium released is not incorporated in the product) [Le van 1988]; 7,8-dihydroneopterin triphosphate -> 6-pyruvoyl-5,6,7,8-tetrahydropterin + triphosphate [Le van 1988]
Source tissue in Bos taurus: adrenal medulla (partial purification) [Le van 1988]; adrenal medulla [Auerbach 1997]
pH optimum in Bos taurus: 7.4 (assay at) [Le van 1988]
Purification in Bos taurus: SDS-PAGE [Le van 1988]
Specific activity in Mus musculus: 1.4 mU/mg in brain determined with the ONPG-assay with the o-nitrophenyl-beta-D-glactopyranoside substrate of a mouse heterozygous for the Pts-lacZ allele (encoding a fusion protein of N-terminal 35 amino acids of 6-pyruvoyl-tetrahydropterin synthase and beta-galactosidase), 1 U is defined as 1 OD at 420 nm per minute at pH 7.5 and 37°C [Elzaouk 2004]; 2.2 mU/mg in liver determined with the ONPG-assay with the o-nitrophenyl-beta-D-glactopyranoside substrate of a mouse heterozygous for the Pts-lacZ allele (encoding a fusion protein of N-terminal 35 amino acids of 6-pyruvoyl-tetrahydropterin synthase and beta-galactosidase), 1 U is defined as 1 OD at 420 nm per minute at pH 7.5 and 37°C [Elzaouk 2004]; 3.5 mU/mg in liver determined with the ONPG-assay with the o-nitrophenyl-beta-D-glactopyranoside substrate of a mouse homozygous for the Pts-lacZ allele (encoding a fusion protein of N-terminal 35 amino acids of 6-pyruvoyl-tetrahydropterin synthase and beta-galactosidase), 1 U is defined as 1 OD at 420 nm per minute at pH 7.5 and 37°C [Elzaouk 2004]
Localisation in Mus musculus: cytoplasm [Elzaouk 2004]; nucleus [Elzaouk 2004]
Source tissue in Mus musculus: brain (in brain nuclear beta-galactosidase expression in neurons located in prominent catecholaminergic cell groups such as substantia nigra and locus coeruleus, in the ventral part of the hypothalamus, in the hippocampus and in the amygdala. nuclear and cytoplasmic beta-galactosidase expression in germinal periventricular layer) [Elzaouk 2004]; kidney (in kidney very weak beta-galactosidase expression in adult and strong expression in newborn mice heterozygous for the Pts-lacZ allele (encoding a fusion protein of N-terminal 35 amino acids of 6-pyruvoyl-tetrahydropterin synthase and beta-galactosidase). Localization in the cytoplasm but not in the nucleus in all cells lining the proximal convoluted tube in adult and newborn mice. No staining in the medulla of newborn mice. Nuclear localization in the thin limb of the Henle loops in adult mice) [Elzaouk 2004]
Substrates and products in Clostridium botulinum / Leptospira interrogans: dihydroneopterin triphosphate -> 6-hydroxymethyldihydropterin + triphosphate + ? [Pribat 2009]
Metals and ions in Clostridium botulinum / Leptospira interrogans: Zn2+ [Pribat 2009]
Cloning in Clostridium botulinum / Leptospira interrogans: His-tagged version expressed in Escherichia coli BL21(DE3) [Pribat 2009]
Purification in Clostridium botulinum / Leptospira interrogans: immobilized metal ion affinity chromatography (Ni2+) [Pribat 2009]
Specific activity in Streptomyces coelicolor: no enzymatic activity detected [Spoonamore 2008]
Crystal structure in Streptomyces coelicolor: X-ray crystal structure of the PTPS homolog from Streptomyces coelicolor, SCO 6650, is solved at 1.5 A resolution. SCO 6650 forms a hexameric T-fold that closely resembles other PTPS proteins. The biological activity of SCO 6650 is unknown, but it lacks both a required active-site zinc metal ion and the essential catalytic triad and does not catalyze the PTPS reaction. SCO 6650 maintains active-site residues consistent with binding a pterin-like substrate [Spoonamore 2008]
Cloning in Streptomyces coelicolor: expressed in Escherichia coli as a His-tagged fusion protein [Spoonamore 2008]
Natural substrates and products in Pyrococcus horikoshii: 6-(L-erythro-1,2-dihydroxypropyl 3-triphosphate)-7,8-dihydropterin -> ? (the second of the three enzymatic steps in the synthesis of tetrahydrobiopterin from GTP) [Bagautdinov 2007]
Crystal structure in Pyrococcus horikoshii: overexpressed as native and selenomethionine-substituted protein and the purified protein is crystallized by the oil-microbatch method at 22°C. 2.1 A resolution from the native crystal using synchrotron radiation at 100 K. The crystal belongs to the orthorhombic space group P212121, with unit-cell parameters a = 35.83, b = 95.71, c = 05.65 A. The selenomethionine-substituted crystal is isomorphous to the native crystal and diffracts X-rays to 2.9 A [Bagautdinov 2007]
Specific activity in Chlorocebus aethiops: 0.3 microU/mg protein [Elzaouk 2004]
Source tissue in Chlorocebus aethiops: COS-1 cell (monkey kidney cells, CRL 1650) [Elzaouk 2004]
Specific activity in Synechocystis sp.: 0.00039 µmol/min/mg (PTPS activity) [Woo 2002a]; 0.09767 µmol/min/mg (SSCR activity) [Woo 2002a]
Source tissue in Dictyostelium discoideum: cell culture (the starting cells, which are harvested just after plating on the developmental plate exhibit high PTPS mRNA. After 4 h, the transcripts decrease dramatically and then remain at the levels thereafter, although increases slightly at the terminal stage (after 12 h)) [Choi 2006]
Natural substrates and products in Synechococcus sp.: 6-(L-erythro-1,2-dihydroxypropyl 3-triphosphate)-7,8-dihydropterin -> 6-(1,2-dioxopropyl)-5,6,7,8-tetrahydropterin + triphosphate (the enzyme catalyzes the second step of tetrahydrobiopterin (BH4) synthesis) [Kong 2006]
Substrates and products in Plasmodium falciparum: 6-(L-erythro-1,2-dihydroxypropyl 3-triphosphate)-7,8-dihydropterin -> 6-(1,2-dioxopropyl)-5,6,7,8-tetrahydropterin + triphosphate [Dittrich 2008]
Cloning in Plasmodium falciparum: expression in Escherichia coli [Dittrich 2008]

Enzyme: EC 4.2.3.12: 6-pyruvoyltetrahydropterin synthase.
Protein in Escherichia coli: studied in [Woo 2002a, Woo 2002b, Seo 2008, McCarty 2009]
Names used in Escherichia coli: 6-pyruvoyltetrahydropterin synthase [Seo 2008]; ePTPS [Seo 2008]; 6-carboxy-5,6,7,8-tetrahydropterin synthase (6-pyruvoyl-5,6,7,8-tetrahydropterin synthase homologue, gene QueD) [McCarty 2009]
Protein in Salmo salar: studied in [Guzman 1992]; salmon [Hauer 1992, Hasler 1989]
Protein in Bombyx mori: studied in [Auerbach 1997]; silkworm [Masada 1993]
Protein in Drosophila melanogaster: studied in [Guzman 1992, Auerbach 1997, Park 1990, Woo 2002a]
Protein in Mortierella alpina: G3FNL7 [Wang 2011]
Names used in Mortierella alpina: PTPS [Wang 2011]
Protein in Bos taurus: studied in [Le van 1988, Auerbach 1997]
Protein in Mus musculus: transgenic mouse with a replacement of the Pts allele, encoding the 6-pyruvoyl-tetrahydropterin synthase, by an in-frame insertion in exon 2 with the beta-galactosidase gene generating a fusion protein containing the N-terminal 35 amino acids for 6-pyruvoyl-tetrahydropterin synthase followed by the beta-galactosidase [Elzaouk 2004]
Names used in Mus musculus: 6-pyruvoyl-tetrahydropterin synthase [Elzaouk 2004]
Protein in Clostridium botulinum / Leptospira interrogans: studied in [Pribat 2009]
Names used in Clostridium botulinum / Leptospira interrogans: 6-pyruvoyltetrahydropterin synthase paralog [Pribat 2009]; 6-pyruvoyltetrahydropterin synthase-like protein [Pribat 2009]; PTPS-III [Pribat 2009]
Protein in Streptomyces coelicolor: studied in [Spoonamore 2008]
Names used in Streptomyces coelicolor: 6-pyruvoyltetrahydropterin synthase [Spoonamore 2008]; PTPS homologue [Spoonamore 2008]; SCO 6650 [Spoonamore 2008]
Protein in Pyrococcus horikoshii: studied in [Bagautdinov 2007]
Names used in Pyrococcus horikoshii: 6-pyruvoyl tetrahydrobiopterin synthase [Bagautdinov 2007]; PH0634 [Bagautdinov 2007]
Protein in Chlorocebus aethiops: studied in [Elzaouk 2004]
Names used in Chlorocebus aethiops: 6-pyruvoyl-tetrahydropterin synthase [Elzaouk 2004]
Protein in Synechocystis sp.: studied in [Woo 2002a]
Protein in Dictyostelium discoideum: studied in [Choi 2006]
Names used in Dictyostelium discoideum: PTPS [Choi 2006]
Protein in Synechococcus sp.: strain PCC 7942 [Kong 2006]
Names used in Synechococcus sp.: PTPS [Kong 2006]
Protein in Plasmodium falciparum: PF3D7_0628000 (C6KTB6) [Dittrich 2008]
Protein in Dictyostelium discoideum AX2: studied in [Choi 2006]

References:
[Guzman 1992] Guzman, J.; Redweik, U.; Schoedon, G.; Hunziker, P.; Wiestler, O.D.; Heizmann, C.W.; Blau, N. Purification and characterization of 6-pyruvoyl tetrahydropterin synthase from human pituitary gland (1992), Enzyme, 46, 287-298.
[Le van 1988] Le van, Q.; Katzenmeier, G.; Schwarzkopf, B.; Schmid, C.; Bacher, A. Biosynthesis of biopterin studies on the mechanism of 6-pyruvoyltetrahydropteridine synthase (1988), Biochem. Biophys. Res. Commun., 151, 512-517.
[Hauer 1992] Hauer, C.R.; Leimbacher, W.; Hunziker, P.; Neuheiser, F.; Blau, N.; Heizmann, C.W. 6-Pyruvoyl tetrahydropterin synthase from salmon liver amino acid sequence analysis by tandem mass spectrometry (1992), Biochem. Biophys. Res. Commun., 182, 953-959.
[Auerbach 1997] Auerbach, G.; Nar, H. The pathway from GTP to tetrahydropterin: three-dimensional structures of GTP cyclohydrolase I and 6-pyruvoyl tetrahydropterin synthase (1997), Biol. Chem., 378, 185-192.
[Masada 1993] Masada, M. Enzymatic properties of 6-pyruvoyl tetrahydropterin synthase purified from fat bodies of silkworm larvae (1993), Adv. Exp. Med. Biol., 338, 191-194.
[Hasler 1989] Hasler, T.; Curtius, H.C. Purification and characterization of 6-pyruvoyl tetrahydropterin synthase from salmon liver (1989), Eur. J. Biochem., 180, 205-211.
[Park 1990] Park, Y.S.; Kim, J.H.; Jacobson, K.B.; Yim, J.J. Purification and characterization of 6-pyruvoyl-tetrahydropterin synthase from Drosophila melanogaster (1990), Biochim. Biophys. Acta, 1038, 186-194.
[Woo 2002a] Woo, H.J.; Hwang, Y.K.; Kim, Y.J.; Kang, J.Y.; Choi, Y.K.; Kim, C.G.; Park, Y.S. Escherichia coli 6-pyruvoyltetrahydropterin synthase ortholog encoded by ygcM has a new catalytic activity for conversion of sepiapterin to 7,8-dihydropterin (2002), FEBS Lett., 523, 234-238.
[Woo 2002b] Woo, H.J.; Kang, J.Y.; Choi, Y.K.; Park, Y.S. Production of sepiapterin in Escherichia coli by coexpression of cyanobacterial GTP cyclohydrolase I and human 6-pyruvoyltetrahydropterin synthase (2002), Appl. Environ. Microbiol., 68, 3138-3140.
[Elzaouk 2004] Elzaouk, L.; Laufs, S.; Heerklotz, D.; Leimbacher, W.; Blau, N.; Resibois, A.; Thoeny, B. Nuclear localization of tetrahydrobiopterin biosynthetic enzymes (2004), Biochim. Biophys. Acta, 1670, 56-68.
[Choi 2006] Choi, Y.K.; Kong, J.S.; Park, Y.S. Functional role of sepiapterin reductase in the biosynthesis of tetrahydropteridines in Dictyostelium discoideum Ax2 (2006), Biochim. Biophys. Acta, 1760, 877-882.
[Bagautdinov 2007] Bagautdinov, B.; Sugahara, M.; Kunishima, N. Purification, crystallization and preliminary crystallographic analysis of archaeal 6-pyruvoyl tetrahydrobiopterin synthase homologue PH0634 from Pyrococcus horikoshii OT3 (2007), Acta Crystallogr. Sect. F, 63, 15-17.
[Kong 2006] Kong, J.S.; Kang, J.Y.; Kim, H.L.; Kwon, O.S.; Lee, K.H.; Park, Y.S. 6-Pyruvoyltetrahydropterin synthase orthologs of either a single or dual domain structure are responsible for tetrahydrobiopterin synthesis in bacteria (2006), FEBS Lett., 580, 4900-4904.
[Dittrich 2008] Dittrich, S.; Mitchell, S.L.; Blagborough, A.M.; Wang, Q.; Wang, P.; Sims, P.F.; Hyde, J.E. An atypical orthologue of 6-pyruvoyltetrahydropterin synthase can provide the missing link in the folate biosynthesis pathway of malaria parasites (2008), Mol. Microbiol., 67, 609-618.
[Seo 2008] Seo, K.H.; Supanga, S.; Kim, H.L.; Park, Y.S.; Jeon, C.O.; Lee, K.H. Purification, crystallization and preliminary crystallographic analysis of a 6-pyruvoyltetrahydropterin synthase homologue from Escherichia coli (2008), Acta Crystallogr. Sect. F, 64, 105-107.
[Spoonamore 2008] Spoonamore, J.E.; Roberts, S.A.; Heroux, A.; Bandarian, V. Structure of a 6-pyruvoyltetrahydropterin synthase homolog from Streptomyces coelicolor (2008), Acta Crystallogr. Sect. F, 64, 875-879.
[McCarty 2009] McCarty, R.M.; Somogyi, A.; Bandarian, V. Escherichia coli QueD is a 6-carboxy-5,6,7,8-tetrahydropterin synthase (2009), Biochemistry, 48, 2301-2303.
[Pribat 2009] Pribat, A.; Jeanguenin, L.; Lara-Nunez, A.; Ziemak, M.J.; Hyde, J.E.; de Crecy-Lagard, V.; Hanson, A.D. 6-Pyruvoyltetrahydropterin synthase paralogs replace the folate synthesis enzyme dihydroneopterin aldolase in diverse bacteria (2009), J. Bacteriol., 191, 4158-4165.
[Wang 2011] Wang, H.; Yang, B.; Hao, G.; Feng, Y.; Chen, H.; Feng, L.; Chen, Y.Q.; Zhao, J.; Zhang, H.; Wang, L.; Chen, W. Biochemical characterization of the tetrahydrobiopterin synthesis pathway in the oleaginous fungus, Mortierella alpina (2011), Microbiology, 157, 3059-3070.